Organism: Bos taurus
Source: UbiBrowser, known E3 ligase substrates

Substrates (1):
- FIS1 (fission, mitochondrial 1): PMID 22199232

E3 family: RING
E3 ubiquitin ligase: MARCHF5 (membrane associated ring-CH-type finger 5)
